Organism: Homo sapiens
Source: Phospho.ELM

Substrates and sites (3):
- GSK3B (glycogen synthase kinase 3 beta): Y216
- MAPK1 (mitogen-activated protein kinase 1): Y187
- MAPK3 (mitogen-activated protein kinase 3): Y204; T202

Kinase or kinase group: MAP2K1 (mitogen-activated protein kinase kinase 1)
